# CueR regulon

Organism: Sinorhizobium meliloti 1021
Source: RegPrecise 3
Regulator type: Transcription factor
Regulation mode: activator (repressor)
Size: 12 genes in 5 operons
Method: comparative genomics reconstruction; positions are relative to the first gene's start codon

Regulated operons:
- copA-cueR. Site: ACCTTCCCATTATTGGAAGGA at -55 (score 5.9). Genes: copA (SMb21578): Copper-translocating P-type ATPase (EC 3.6.3.4); cueR (SMb21579): Copper-responsive transcriptional regulator, MerR family.
- copA-cueR. Site: ACCTTACCATTGTTGGAAGGA at -57 (score 5.6). Genes: copA (SMa1013): Copper-translocating P-type ATPase (EC 3.6.3.4); cueR (SMa1014): Copper-responsive transcriptional regulator, MerR family.
- PF11162-SMc02280-copB-cueO-copC-cusF. Site: ACCTTGCCATCGTTGTAAGCC at -147 (score 5). Genes: PF11162 (SMc02279): Hypothetical protein; SMc02280: Hypothetical protein; copB (SMc02281): Copper tolerance outer membrane protein; cueO (SMc02282): Multicopper oxidase; copC (SMc02283): Cupredoxin; cusF (SMc02284): Heavy metal efflux RND periplasmic protein.
- copZ. Site: ACCTTGCCATCGTTGGAAACG at -59 (score 4.7). Genes: copZ (SMa1009): Copper chaperone.
- copZ. Site: ACCTTGCCATCGTTGGAAGCT at -57 (score 5.7). Genes: copZ (SMb20560): Copper chaperone.

Biological process: Copper resistance
Effector: Copper ion, (Cu+)
Regulator family: MerR
Regulator locus tag: SMb21579, SMa1014
Regulog: CueR - Rhizobiales
